KCNA5 (potassium voltage-gated channel, shaker-related subfamily, member 5)
Signalling relations curated in SPIKE. Organism: Homo sapiens.

- Interacts with: ACTN2 (IP) [PMID 11389904, 16713569]